MNXR132039: reaction in the MetaNetX namespace

Reaction: adenosine 3',5'-bisphosphate (MNXM1103458) + Heparin (MNXM727240) = 3'-phosphoadenylyl sulfate (MNXM1104555) + O-Desulfated heparin (MNXM168722)
Not balanced or not checked.
Compounds:
- adenosine 3',5'-bisphosphate (MNXM1103458; chebi:58343), C10H11N5O10P2, charge -4, SMILES NC1=NC=NC2=C1N=CN2[C@@H]1O[C@H](COP(=O)([O-])[O-])[C@@H](OP(=O)([O-])[O-])[C@H]1O
- Heparin (MNXM727240; sabiorkM:5060), C26H40N2O36S5*2, charge 0, SMILES [*]O[C@H]1[C@H](O)[C@@H](OS(=O)(=O)O)[C@H](O[C@H]2[C@H](OS(=O)(=O)O)[C@@H](NS(=O)(=O)O)[C@@H](O[C@H]3[C@H](O)[C@@H](OS(=O)(=O)O)[C@H](O[C@H]4[C@H](O)[C@@H](NC(C)=O)C([*])O[C@@H]4COS(=O)(=O)O)O[C@@H]3C(=O)O)O[C@@H]2CO)O[C@H]1C(=O)O
- 3'-phosphoadenylyl sulfate (MNXM1104555; chebi:58339), C10H11N5O13P2S, charge -4, SMILES NC1=NC=NC2=C1N=CN2[C@@H]1O[C@H](COP(=O)([O-])OS(=O)(=O)[O-])[C@@H](OP(=O)([O-])[O-])[C@H]1O
- O-Desulfated heparin (MNXM168722; sabiorkM:28811)
EC numbers: 2.8.2

The same reaction in each source database:
- SABIO-RK 13433: 3'-Phosphoadenylyl sulfate + O-Desulfated heparin = Adenosine 3',5'-bisphosphate + Heparin
